DUMP biosynthesis in Rickettsia canadensis (strain McKiel)

Class: Pyrimidine metabolism

Sub-pathway: dUMP from dCTP (dUTP route)
Step 1 of 2: dCTP deaminase, gene dcd (A1E_00330), UniProt A8EXD6, EC 3.5.4.13
  dCTP + H2O + H(+) = dUTP + NH4(+) [RHEA:22680]
  Evidence for the pathway: by sequence model
Step 2 of 2: Deoxyuridine 5'-triphosphate nucleotidohydrolase, gene dut (A1E_03390), UniProt A8EZ30, EC 3.6.1.23
  dUTP + H2O = dUMP + diphosphate + H(+) [RHEA:10248]
  Cofactors: Mg(2+)
  Evidence for the pathway: by sequence model
